MNXR173432: Protein-N(pai)-phosphohistidine:sugar N(pai)-phosphotransferase

Reaction: N-acetyl-beta-D-glucosamine 6-phosphate + 2 H(+) + Protein histidine = N-acetyl-beta-D-glucosamine + Protein N(pi)-phospho-L-histidine
Mass and charge balanced.
EC numbers: 2.7.1.69 (Transferred entry: 2.7.1.191, 2.7.1.192, 2.7.1.193, 2.7.1.194, 2.7.1.195, 2.7.1.196, 2.7.1.197, 2.7.1.198, 2.7.1.199, 2.7.1.200, 2.7.1.201, 2.7.1.202, 2.7.1.203, 2.7.1.204, 2.7.1.205, 2.7.1.206, 2.7.1.207 and 2.7.1.208)

The same reaction in each source database:
- ModelSEED rxn15535 (Protein-N(pai)-phosphohistidine:sugar N(pai)-phosphotransferase; R05199): N-Acetyl-beta-D-glucosamine + Protein N-pros-phosphohistidine = N-Acetyl-D-glucosamine 6-phosphate + Protein histidine
